Candidate Homo sapiens genes, from OCR of the figure and alias matching: PRKAA1, PRKAA2, PRKAB1, PRKAB2, PRKAG1, PRKAG2, PRKAG3, MTOR, TNF, NFKB1, GCG, GLP1R, ZGLP1, LINC00689

Caption: Clinical benefits of metformin in multiple systems. The multi-targeted actions of metformin are mediated both by the adenosine monophosphate activated protein kinase (AMPK) pathway and non-AMPK pathways. In the liver, metformin reduces glycogenolysis, hepatic glucose production, and gluconeogenesis []. In the lung, metformin modulates the tumor necrosis factor (TNF)-α/NF-kB/mammalian target of rapamycin (mTOR) pathways and expression of pro-inflammatory cytokines. In the intestines, metformin modifies gut microbiome and promotes incretin (e.g., glucagon-like peptide 1, GLP-1) secretion with increased glucose utilization. In the nervous system, metformin reduces amyloid plaque formation and decline of cognitive function. In the circulatory systems, metformin improves dyslipidemia and endothelial dysfunction with reduced cardiovascular–renal events. Metformin reduces site-specific cancer events, including prostate and liver, in part due to amelioration of insulin resistance with reduced activation of insulin/insulin-like growth factor (IGF-1). Metformin is eliminated by the kidney. Metformin alleviates podocyte loss, mesangial cells apoptosis, and tubular cells senescence through AMPK-mediated signaling pathways. In chronic kidney disease, renal fibrosis is ameliorated by metformin, mainly via AMPK activation. Reduced glomerular filtration and tubular secretion may lead to accumulation of metformin and increased risk of lactic acidosis, especially in stress situations [] (adapted from reference []).
Paper: A Clinical Perspective of the Multifaceted Mechanism of Metformin in Diabetes, Infections, Cognitive Dysfunction, and Cancer. Elaine Chow, et al. Pharmaceuticals (Basel). 2022 Apr;15(4):442. PMC9030054, F2
Pathway figure: Clinical Perspective of the Multifaceted Mechanism of Metformin in Diabetes, Infections, Cognitive Dysfunction, and Cancer
